Organism: Burkholderia cepacia AMMD
Source: RegPrecise 3
Regulator type: Transcription factor
Size: 1 genes in 1 operons
Method: comparative genomics reconstruction; positions are relative to the first gene's start codon

Regulated operons:
Operon PF02627
  Site: ACTGGTTAC-(15)-ATTGGCCAT-(5)-CAGGCCAGT at -107 (score 12.5)
  PF02627 (Bamb_3693): 4-carboxymuconolactone decarboxylase domain/alkylhydroperoxidase AhpD family core domain protein

Regulon: BPSS1200 regulon
Regulator family: GntR/MocR
Regulator locus tag: Bamb_3694
Regulog: BPSS1200 - Burkholderia
